ARID1A (AT rich interactive domain 1A (SWI-like))
Signalling relations curated in SPIKE. Organism: Homo sapiens.

- Member of: SWI/SNF (complex)
- Upstream: ATR regulates (effect not stated) ARID1A by phosphorylation. QIN [Mu 2007, PMID 17478428]
- Upstream: ATM regulates (effect not stated) ARID1A by phosphorylation [Matsuoka 2007, PMID 17525332]
- Interacts with: EXOC5 (IP) [PMID 16713569]; HIC1 (IP) [PMID 19486893]; SMARCE1 (Y2H) [PMID 17145710]; SMARCC2 (Y2H) [PMID 17145710]; SMARCD1 (Y2H) [PMID 17145710]; SMARCA2 (Y2H) [PMID 12200431, 17145710]; SMARCA4 (Y2H) [PMID 11988099, 17145710]; RELB (Y2H) [PMID 17145710]; BCL6 (Y2H) [PMID 17145710]